MST1 (macrophage stimulating 1 (hepatocyte growth factor-like))
Mus musculus, Phospho.ELM

Substrates and sites (1):
- Stk4 (serine/threonine kinase 4): T177 DFGVAGQLTDTMAKRNTVIGT; T387 EEGTMKRRDETMQPAKPSFLE; PMID 12223493
